(Gal)3 (GlcNAc)5 (LFuc)1 (Man)3 (Neu5Gc)3 (Asn)1
KEGG glycan G04007

Properties:
Mass: 3056.7 (Asn)
Composition: (Gal)3 (GlcNAc)5 (LFuc)1 (Man)3 (Neu5Gc)3 (Asn)1

Cross-references:
CCSD
GlyTouCan: G53667CH
JCGGDB: JCGG-STR011498
